Tmem176a (MGI:MGI:1913308)
Organism: Mus musculus
Type: Gene Ontology causal activity model

Annotated activities:
- Tmem176a acts causally upstream of or within negative regulation of dendritic cell differentiation [mutant phenotype: PMID 20501748]
- Tmem176a has protein binding; input Tmem176b [physical interaction: PMID 20501748]